Relations of Homo sapiens STAT5B in PhosphoSitePlus, through Pathway Commons

STAT5B has its phosphorylation controlled by AXL [PMID 11046040, 11751923, 11875080, 12411494, 12456798, 12879454 and 58 more]; HCK [PMID 11046040, 11751923, 11875080, 12411494, 12456798, 12879454 and 58 more]; MERTK [PMID 11046040, 11751923, 11875080, 12411494, 12456798, 12879454 and 58 more]; PIM1 [PMID 11046040, 11875080, 12901872, 17822672, 19923221, 22442148 and 2 more]; PIM2 [PMID 11046040, 11875080, 12901872, 17822672, 19923221, 22442148 and 2 more]; PIM3 [PMID 11046040, 11875080, 12901872, 17822672, 19923221, 22442148 and 2 more]; PTK6 [PMID 11046040, 11751923, 11875080, 12411494, 12456798, 12879454 and 58 more]; SRC [PMID 9153303, 11046040, 11751923, 11875080, 12411494, 12456798 and 59 more].
STAT5B has its state changed by HCK [PMID 7521688, 8977235, 9226159, 9864153, 11046040, 11751923 and 64 more]; SRC [PMID 9153303, 9355737, 10358045, 11046040, 11369651, 11751923 and 71 more].